hcfc1b (ZFIN:ZDB-GENE-030131-2411)
GO-CAM causal activity model. Organism: Danio rerio.

Annotated activities:
- hcfc1b acts causally upstream of or within embryonic viscerocranium morphogenesis [mutant phenotype: PMID 25281006]
- hcfc1b acts causally upstream of or within chondrocyte differentiation [mutant phenotype: PMID 25281006]